# GABA-A receptor, alpha2-beta3-gamma2
Organism: Rattus norvegicus
Complex Portal accession: CPX-412
Also called: GABA-A receptor alpha2-beta3-gamma2; Gamma-aminobutyric acid (GABA-A) receptor; GABA-A (a2-b3-g2) receptor; GABRA2-GABRB3-GABRG2 receptor
Assembly: Heteropentamer

Ligand-gated chloride channel which acts as the main driver of fast inhibitory neurotransmission in the nervous system. GABA (CHEBI:16865), the major inhibitory neurotransmitter in the vertebrate brain, mediates neuronal inhibition by binding to the GABA/benzodiazepine receptor and opening a chloride ion-selective pore. GABA-A receptors assemble in specific combinations of receptor subunits from a pool of nineteen in a cell-type specific manner, giving rise to receptors with distinct distributions and functions in both physiological and disease states. Their many allosteric sites, which bind compounds with anticonvulsant, anti-anxiety, analgesic, sedative and anaesthetic properties make GABA-A receptors attractive drug targets.

Properties: Receptor components comprise an extracellular domain (ECD) rich in beta-sheets, a transmembrane domain (TMD) consisting of four alpha helices, and two intracellular, unstructured loops; a short M1–2 and a longer M3–4 loop, connecting the alpha-helices. The ECDs harbor the sites for the natural agonist GABA and drugs, such as benzodiazepines, while the TMD hosts the binding site for allosteric modulators such as endogenous neurosteroids.

Gene Ontology: gamma-aminobutyric acid signaling pathway (GO:0007214); GABA-A receptor complex (GO:1902711); GABA-A receptor activity (GO:0004890); benzodiazepine receptor activity (GO:0008503); chloride channel activity (GO:0005254)

Components:
1. Gabrg2 (Gamma-aminobutyric acid receptor subunit gamma-2, UniProt P18508), 1 copy
2. Gabra2 (Gamma-aminobutyric acid receptor subunit alpha-2, UniProt P23576), 2 copies
3. Gabrb3 (Gamma-aminobutyric acid receptor subunit beta-3, UniProt P63079), 2 copies

Ligands: Gamma-aminobutyric acid (CHEBI:16865)
Rhea reactions: RHEA:29823
Evidence: biological system reconstruction evidence based on orthology evidence used in manual assertion (ECO:0005544)
References: PMID 34417930, PMID 18790874